Reaction catalysed:
- N-acetyl-alpha-D-glucosamine 1-phosphate = N-acetyl-D-glucosamine 6-phosphate
Rhea reactions: N-acetyl-alpha-D-glucosamine 1-phosphate = N-acetyl-D-glucosamine 6-phosphate (RHEA:23804)
Cofactors recorded on its proteins: Mg(2+) (10)
Pathways recorded on its proteins:
- Nucleotide-sugar biosynthesis; UDP-N-acetyl-alpha-D-glucosamine biosynthesis; N-acetyl-alpha-D-glucosamine 1-phosphate from alpha-D-glucosamine 6-phosphate (route I) (10)

Swiss-Prot proteins (10 in 9 organisms):
- Arabidopsis thaliana (Mouse-ear cress): DRT101 (P57750)
- Candida albicans (Yeast): AGM1 (Q9P4V2)
- Encephalitozoon cuniculi (strain GB-M1) (Microsporidian parasite): PCM1 (Q8SSL7)
- Homo sapiens (Human): PGM3 (O95394)
- Mus musculus (Mouse): Pgm3 (Q9CYR6)
- Oryza sativa subsp. japonica (Rice): Os07g0195400 (Q6ZDQ1)
- Saccharomyces cerevisiae (strain ATCC 204508 / S288c) (Baker's yeast): PCM1 (P38628)
- Schizosaccharomyces pombe (strain 972 / ATCC 24843) (Fission yeast): SPAC13C5.05c (Q09687), SPAC1296.01c (Q09770)
- Sus scrofa (Pig): PGM3 (F1RQM2)

This is EC 5.4.2.3, phosphoacetylglucosamine mutase.
Other names: acetylglucosamine phosphomutase; N-acetylglucosamine-phosphate mutase
Class: Isomerases (EC 5.-.-.-) > Intramolecular transferases (EC 5.4.-.-) > Phosphotransferases (phosphomutases) (EC 5.4.2.-)
Comments:
- Activated by N-acetyl-alpha-D-glucosamine 1,6-bisphosphate.
- Formerly EC 2.7.5.2.
